cyp-13A12, Protein CYP-13A12 (Caenorhabditis elegans)
=====================================================

Lipid-related gene in the LIPID MAPS Proteome Database (LMP008067). Gene ID 184473. UniProt O17807.

Synonyms: CELE_F14F7.3
Reactome pathways: Arachidonic acid metabolism; Biological oxidations; Cytochrome P450 - arranged by substrate type; Eicosanoids; Metabolism; Metabolism of lipids and lipoproteins; Phase 1 - Functionalization of compounds; Synthesis of Prostaglandins (PG) and Thromboxanes (TX)
GO function: heme binding (IEA); iron ion binding (IEA); monooxygenase activity (IEA); oxidoreductase activity, acting on paired donors, with incorporation or reduction of molecular oxygen (IEA)
Domains: Cytochrome P450; Cytochrome P450, E-class, group I; Cytochrome P450, conserved site